EC 1.1.1.330: very-long-chain 3-oxoacyl-CoA reductase (BRENDA)
Reaction: a very-long-chain (3R)-3-hydroxyacyl-CoA + NADP+ = a very-long-chain 3-oxoacyl-CoA + NADPH + H+
Class: Oxidoreductases > Acting on the CH-OH group of donors > With NAD+ or NADP+ as acceptor
Synonyms: 3-ketoacyl-CoA reductase, beta-ketoacyl-CoA reductase, EC 2.3.1.119, ECR, IFA38, KCR, KCR1, KCR2, KCR3, very-long-chain 3-ketoacyl-CoA reductase, very-long-chain beta-ketoacyl-CoA reductase, very-long-chain enoyl-CoA reductase, ybr159, YBR159w
MetaCyc pathways: (4Z,7Z,10Z,13Z,16Z)-docosa-4,7,10,13,16-pentaenoate biosynthesis II (4-desaturase); (4Z,7Z,10Z,13Z,16Z)-docosapentaenoate biosynthesis (6-desaturase); (9Z)-tricosene biosynthesis; arachidonate biosynthesis I (6-desaturase, lower eukaryotes); arachidonate biosynthesis III (6-desaturase, mammals); arachidonate biosynthesis IV (8-detaturase, lower eukaryotes); arachidonate biosynthesis V (8-detaturase, mammals); docosahexaenoate biosynthesis I (lower eukaryotes); docosahexaenoate biosynthesis III (6-desaturase, mammals); docosahexaenoate biosynthesis IV (4-desaturase, mammals); hydroxylated fatty acid biosynthesis (plants); icosapentaenoate biosynthesis I (lower eukaryotes); icosapentaenoate biosynthesis II (6-desaturase, mammals); icosapentaenoate biosynthesis III (8-desaturase, mammals); icosapentaenoate biosynthesis V (8-desaturase, lower eukaryotes); juniperonate biosynthesis; sciadonate biosynthesis; stearate biosynthesis I (animals); ultra-long-chain fatty acid biosynthesis; very long chain fatty acid biosynthesis I; very long chain fatty acid biosynthesis II
KEGG pathways: Biosynthesis of unsaturated fatty acids

Beaudoin, F.; Wu, X.; Li, F.; Haslam, R.P.; Markham, J.E.; Zheng, H.; Napier, J.A.; Kunst, L. Functional characterization of the Arabidopsis beta-ketoacyl-coenzyme A reductase candidates of the fatty acid elongase (2009), Plant Physiol., 150, 1174-1191.
Organisms: Arabidopsis thaliana
Function: physiological function (expression of isoform KCR1 can restore heterologous elongase activity in yeast. Loss of isoform KCR1 function results in embryo lethality, while loss loss of isoform KCR2 function has no obvious phenotypic effect. Suppression of isoform KCR1 enzymic activity results in a reduction of cuticular wax load and affects very-long-chain fatty acid composition of sphingolipids, seed triacylglycerols, and root glycerolipids)
Localisation: endoplasmic reticulum
Source tissue: embryo (developing embryo); flower; leaf; silique; stem (inflorescence stem)
Names used: KCR1

Pang, Y.; Song, W.Q.; Chen, F.Y.; Qin, Y.M. A new cotton SDR family gene encodes a polypeptide possessing aldehyde reductase and 3-ketoacyl-CoA reductase activities (2010), Biochemistry (Moscow), 75, 320-326.
Organisms: Gossypium hirsutum
Protein: Q0VH86
Substrates and products: 3-oxostearoyl-CoA + NADPH + H+ -> 3-hydroxystearoyl-CoA + NADP+; nonanal + NADPH + H+ -> 1-nonanol + NADP+
Cofactors: no cofactor: NADH; NADPH (specific for NADPH)
KM: 0.012 mM for NADPH (pH 7.5, 37°C); 0.026 mM for Nonanal (pH 7.5, 37°C)
Function: physiological function (gene is able to complement the yeast ybr159w deletion mutant. Yeast ybr159w deletion mutant cells expressing the gene produce very long-chain fatty acids, especially C26:0. Enzyme does not participate in plastid de novo fatty acid synthesis pathway but is possibly involved in a cytosolic fatty acid elongation system)
Source tissue: gene KCR3 transcripts accumulate in rapidly elongating fibers, roots and stem. Expression is found in all of the cotton tissues tested, including ovules, roots, leaves, and flowers; root (gene KCR3 transcripts accumulate in rapidly elongating fibers, roots and stem); stem (gene KCR3 transcripts accumulate in rapidly elongating fibers, roots and stem)
Subunits: x * 34500, calculated and SDS-PAGE
Molecular weight: 34500 Da (x * 34500, calculated and SDS-PAGE)
Cloning: expression in Escherichia coli
Names used: 3-ketoacyl-CoA reductase; KCR3

Qin, Y.M.; Pujol, F.M.; Shi, Y.H.; Feng, J.X.; Liu, Y.M.; Kastaniotis, A.J.; Hiltunen, J.K.; Zhu, Y.X. Cloning and functional characterization of two cDNAs encoding NADPH-dependent 3-ketoacyl-CoA reductase from developing cotton fibers (2005), Cell Res., 15, 465-473.
Organisms: Gossypium hirsutum
Protein: Q0VH87, Q0VH88
Substrates and products: enzyme shows NADPH-dependent 3-ketoacyl-CoA reductase activity in an in vitro fatty acid elongation assay system using palmitoyl-CoA and malonyl-CoA as substrates
Cofactors: NADPH
Function: physiological function (heterologous expression in a yeast ybr159w deletion mutant restores wild-type grwoth)
Localisation: membrane
Source tissue: fiber (developing fiber, high expression during the cotton fiber elongation period); leaf (low expression); root (low expression); stem (low expression)
Names used: 3-ketoacyl-CoA reductase; KCR1; KCR2

Beaudoin, F.; Gable, K.; Sayanova, O.; Dunn, T.; Napier, J. A Saccharomyces cerevisiae gene required for heterologous fatty acid elongase activity encodes a microsomal beta-keto-reductase (2002), J. Biol. Chem., 277, 11481-11488.
Organisms: Saccharomyces cerevisiae
Protein: IFA38 (P38286)
Function: physiological function gene disruption results in slow growth of mutants and high temperature sensitivity. Enzyme is a component of the microsomal fatty acid elongase complex, mutants display reduced endogenous fatty acid elongation activity
Localisation: membrane
Names used: YBR159w

Han, G.; Gable, K.; Kohlwein, S.; Beaudoin, F.; Napier, J.; Dunn, T. The Saccharomyces cerevisiae YBR159w gene encodes the 3-ketoreductase of the microsomal fatty acid elongase (2002), J. Biol. Chem., 277, 35440-35449.
Organisms: Saccharomyces cerevisiae
Protein: IFA38 (P38286)
Function: physiological function (a Ybr159 gene disruption mutant shows reduced very long-chain fatty acid synthesis, accumulation of high levels of dihydrosphingosine and phytosphingosine, and accumulation of medium-chain ceramides. Mutant is deficient in the reduction of the 3-ketoacyl intermediates of fatty acid elongation. The mutant also displays reduced dehydration of the 3-OH acyl intermediates of fatty acid elongation, suggesting that its gene is required for the stability or function of the dehydratase activity of the elongase system. The enzyme protein co-localizes and co-immunoprecipitates with other elongating enzymes, Elo3p and Tsc13p. Whereas very long-chain fatty acid synthesis is essential for viability, the deletion mutant cells are viable albeit very slowly growing and do synthesize some very long-chain fatty acids. A ybr159ayr1 double mutant is inviable, suggesting that Ayr1p is responsible for the residual 3-ketoreductase activity)
Names used: ybr159

Yoshida, S.; Saitoh, T.; Takeshita, M. Hydrogen transfer by NADPH-dependent reductases in elongation of very-long-chain saturated and polyunsaturated fatty-acyl-CoA in swine cerebral microsomes (1988), Biochim. Biophys. Acta, 958, 361-7.
Organisms: Sus scrofa
Substrates and products: (3R)-3-hydroxy-arachidoyl-CoA + NADP+ -> 3-oxo-arachidoyl-CoA + NADPH + H+; (3R)-3-hydroxy-lignoceroyl-CoA + NADP+ -> 3-oxo-lignoceroyl-CoA + NADPH + H+
Localisation: microsome
Source tissue: cerebellum

Gan, L.; Wang, X.; Cheng, Z.; Liu, L.; Wang, J.; Zhang, Z.; Ren, Y.; Lei, C.; Zhao, Z.; Zhu, S.; Lin, Q.; Wu, F.; Guo, X.; Wang, J.; Zhang, X.; Wan, J. Wax crystal-sparse leaf 3 encoding a beta-ketoacyl-CoA reductase is involved in cuticular wax biosynthesis in rice (2016), Plant Cell Rep., 35, 1687-1698.
Organisms: Oryza sativa
Protein: cultivar Nipponbare
Function: physiological function (the enzyme affects rice cuticular wax production by participating in very long-chain fatty acid elongation)
Localisation: endoplasmic reticulum
Names used: beta-ketoacyl-CoA reductase

Huai, D.; Zhang, Y.; Zhang, C.; Cahoon, E.B.; Zhou, Y. Combinatorial effects of fatty acid elongase enzymes on nervonic acid production in Camelina sativa (2015), PLoS ONE, 10, e0131755.
Organisms: Arabidopsis thaliana
Natural substrates and products: a very-long-chain 3-oxoacyl-CoA + NADPH + H+ -> a very-long-chain (3R)-3-hydroxyacyl-CoA + NADP+
Cofactors: NADPH
Source tissue: seed
Cloning: expressed in Camelina sativa
Names used: beta-ketoacyl-CoA reductase; KCR

Zheng, Y.; Chen, C.; Liang, Y.; Sun, R.; Gao, L.; Liu, T.; Li, D. Genome-wide association analysis of the lipid and fatty acid metabolism regulatory network in the mesocarp of oil palm (Elaeis guineensis Jacq.) based on small noncoding RNA sequencing (2019), Tree Physiol., 39, 356-371 .
Organisms: Elaeis guineensis
Protein: A0A6I9RSI7 (Jacq.)
Names used: ECR; very-long-chain enoyl-CoA reductase